MNXR100935: 3-keto-L-gulonate 6-phosphate decarboxylase

Reaction: 3-dehydro-L-gulonate 6-phosphate (MNXM1170) + H(+) (MNXM1) = L-xylulose 5-phosphate (MNXM1238) + CO2 (MNXM13)
Mass and charge balanced.
EC numbers: 4.1.1.85 (3-dehydro-L-gulonate-6-phosphate decarboxylase)

The same reaction in each source database:
- BiGG KG6PDC (3-keto-L-gulonate 6-phosphate decarboxylase): CO2 CO2 + L-Xylulose 5-phosphate = 3-keto-L-gulonate-6-phosphate + H+
- KEGG R07125 (3-dehydro-L-gulonate-6-phosphate carboxy-lyase): 3-Dehydro-L-gulonate 6-phosphate + H+ <=> L-Xylulose 5-phosphate + CO2
- MetaCyc RXN0-705: H+ + 3-dehydro-L-gulonate 6-phosphate => L-xylulose 5-phosphate + CO2
- Rhea 14353: 3-dehydro-L-gulonate 6-phosphate + H(+) = L-xylulose 5-phosphate + CO2
- SABIO-RK 7628: H+ + 3-Dehydro-L-gulonate 6-phosphate = CO2 + L-Xylulose 5-phosphate
- ModelSEED rxn04928 (3-dehydro-L-gulonate-6-phosphate carboxy-lyase; 3-dehydro-L-gulonate-6-phosphate carboxy-lyase (L-xylulose-5-phosphate-forming); 3-dehydro-L-gulonate-6-phosphate decarboxylase; 3-keto-L-gulonate 6-phosphate decarboxylase; KGPDC; R07125; SgaH; SgbH; UlaD): H+ + 3-keto-L-gulonate-6-phosphate = CO2 + L-Xylulose 5-phosphate
